Pathway figure: Global Analysis of Transcriptome and Translatome Revealed That Coordinated WNT and FGF Regulate the Carapacial Ridge Development of Chinese Soft-Shell Turtle
Paper: Global Analysis of Transcriptome and Translatome Revealed That Coordinated WNT and FGF Regulate the Carapacial Ridge Development of Chinese Soft-Shell Turtle. Jun Zhang, et al. Int J Mol Sci. 2021 Nov;22(22):12441. PMC8621500, F7
Text mining of the figure suggests these Homo sapiens genes: CER1, SOST, INVS, DAAM1, APC, SIAH1, SKP1, RHOA, CUL1, SMAD3, NLK

Caption: Heatmap of Wnt members at the level of transcription and translation based on the Wnt signaling pathway (ko04310) network map. The genes displayed in the Wnt metabolic pathway heatmap that were differentially expressed in any of the three comparison groups at the transcription level, or differentially expressed genes in any of the three comparison groups at the translational level, are displayed on the heat map. There were a total of 58 genes in the Wnt metabolic pathway heatmap, for which the gene heatmap of the translatome is the three shades on the left and the gene heatmap of the transcriptome is the three shades on the right; heat map homogenization used Zscore. First, if a gene was only differentially expressed at the transcription level, it is displayed in red, black, and green shades at the transcription level and black, gray, and white shades at the translation level. Second, if a gene was only differentially expressed at translation level, it is displayed in red, white, and blue shades at the translation level and black, gray, and white shades at the transcription level. Third, if a gene was differentially expressed at both the transcription and translation levels, it is displayed in red, black, and green shades at transcription level and red, white, and blue shades at translation level.
